Organism: Homo sapiens

Regulation collected from pathway and interaction resources:
- Binding partners, no direction known: ARL8A [HuRI, IntAct; PMID 25416956, 32296183]

Intercellular roles and location: intracellular

Target: UQCRH
Identifier: P07919
Protein name: Cytochrome b-c1 complex subunit 6, mitochondrial